E3 ubiquitin ligase: Fbxw17 (F-box and WD-40 domain protein 17)
Species: Mus musculus
Database: UbiBrowser, known E3 ligase substrates
Description: E3 family: Other

Substrates (1):
- Fbxl19 (F-box and leucine-rich repeat protein 19): In the study, we discovered that a new ubiquitin E3 ligase, SCFFBXW17 , ubiquitinates and induces FBXL19 degradation.; PMID 33053230
